furafylline
Mus musculus, Comparative Toxicogenomics Database, MeSH C050131

Interactions in context:
- [furafylline results in decreased activity of CYP1A2 protein] promotes the reaction [6-formylindolo(3,2-b)carbazole results in increased activity of AHR protein] (PMID 22491429)
- [furafylline results in decreased activity of CYP1A2 protein] promotes the reaction [6-methyl-1,3,8-trichlorodibenzofuran results in increased activity of AHR protein] (PMID 22491429)
- [furafylline results in decreased activity of CYP1A2 protein] promotes the reaction [beta-Naphthoflavone results in increased activity of AHR protein] (PMID 22491429)
- [furafylline results in decreased activity of CYP1A2 protein] inhibits the reaction [aristolochic acid I results in increased abundance of [7-(deoxyadenosin-N(6)-yl)aristolactam I co-treated with 7-(deoxyguanosin-N(2)-yl)aristolactam I co-treated with 7-(deoxyadenosin-N(6)--yl)aristolactam II]] (PMID 21932800)
